Atp5pd (MGI:MGI:1918929)
Organism: Mus musculus
Type: Gene Ontology causal activity model

Other statements:
- Atp5pd (located in mitochondrial inner membrane) [PMID 12865426]
- Atp5pd (located in mitochondrion (part of brain)) [PMID 14651853]
- Atp5pd (located in mitochondrion (part of liver)) [PMID 14651853]
- Atp5pd (located in mitochondrion (part of metanephros)) [PMID 14651853]
- Atp5pd (located in mitochondrion) [PMID 18614015]